protodeoxyviolaceinate monooxygenase
Rhea reaction RHEA:49752

Enzyme classification: EC 1.14.13.217, protodeoxyviolaceinate monooxygenase
Equation: protodeoxyviolaceinate + NADH + 2 O2 + 2 H(+) = proviolacein + CO2 + NAD(+) + 2 H2O
Left side:
- protodeoxyviolaceinate: CHEBI:90907; formula C21H14N3O2, charge -1; SMILES O=C([O-])c1[nH]c(-c2c[nH]c3ccccc23)cc1-c1c[nH]c2ccccc12
- NADH [NADH(2−)]: CHEBI:57945; formula C21H27N7O14P2, charge -2; SMILES NC(=O)C1=CN([C@@H]2O[C@H](COP(=O)([O-])OP(=O)([O-])OC[C@H]3O[C@@H](n4cnc5c(N)ncnc54)[C@H](O)[C@@H]3O)[C@@H](O)[C@H]2O)C=CC1
- 2 x O2 [dioxygen]: CHEBI:15379; formula O2, charge 0; SMILES O=O
- 2 x H(+) [hydron]: CHEBI:15378; formula H, charge 1; SMILES [H+]
Right side:
- proviolacein: CHEBI:131916; formula C20H13N3O2, charge 0; SMILES O=C1N=C(c2c[nH]c3ccc(O)cc23)C=C1c1c[nH]c2ccccc12
- CO2 [carbon dioxide]: CHEBI:16526; formula CO2, charge 0; SMILES O=C=O
- NAD(+) [NAD(1−)]: CHEBI:57540; formula C21H26N7O14P2, charge -1; SMILES NC(=O)c1ccc[n+]([C@@H]2O[C@H](COP(=O)([O-])OP(=O)([O-])OC[C@H]3O[C@@H](n4cnc5c(N)ncnc54)[C@H](O)[C@@H]3O)[C@@H](O)[C@H]2O)c1
- 2 x H2O [water]: CHEBI:15377; formula H2O, charge 0; SMILES O
Reaction SMILES (left to right): O=C([O-])C1=C(C2=CNC3=C2C=CC=C3)C=C(C2=CNC3=C2C=CC=C3)N1.NC(=O)C1=CN([C@@H]2O[C@H](COP(=O)([O-])OP(=O)([O-])OC[C@H]3O[C@@H](N4C=NC5=C4N=CN=C5N)[C@H](O)[C@@H]3O)[C@@H](O)[C@H]2O)C=CC1.O=O.O=O.[H+].[H+]>>O=C1N=C(C2=CNC3=CC=C(O)C=C32)C=C1C1=CNC2=CC=CC=C21.O=C=O.NC(=O)C1=CC=C[N+]([C@@H]2O[C@H](COP(=O)([O-])OP(=O)([O-])OC[C@H]3O[C@@H](N4C=NC5=C4N=CN=C5N)[C@H](O)[C@@H]3O)[C@@H](O)[C@H]2O)=C1.[H]O[H].[H]O[H]
Status: approved, chemically balanced.
Comment: Multi-step reaction: RHEA:49372 and RHEA:49756.

Literature: PMID:21779844, PMID:17176066, PMID:17925955
